L-Glutamyl 5-phosphate (cpd02097) in ModelSEED biochemistry

formula C5H8NO7P, charge -2, mass 226.0; SMILES [NH3+][C@@H](CCC(=O)OP(=O)([O-])[O-])C(=O)[O-]; InChIKey PJRXVIJAERNUIP-VKHMYHEASA-L

Synonyms: (2S)-2-ammonio-5-oxo-5-(phosphonatooxy)pentanoate; (2S)-2-azaniumyl-5-oxo-5-(phosphonatooxy)pentanoate; L-Glutamate 5-phosphate; L-gamma-glutamyl 5-phosphate; L-gamma-glutamyl phosphate dianion; L-gamma-glutamyl-5-P; L-gamma-glutamyl-5-phosphate; L-glutamate 5-phosphate

KEGG C03287; MetaCyc L-GLUTAMATE-5-P; ChEBI 58274; BiGG glu5p

Formed in:
- ATP + L-Glutamate <=> ADP + L-Glutamyl 5-phosphate (rxn00179, EC 2.7.2.11)
- NADP + Phosphate + L-Glutamate5-semialdehyde <=> NADPH + H+ + L-Glutamyl 5-phosphate (rxn02373, EC 1.2.1.41)
Consumed in:
- NADH + H+ + L-Glutamyl 5-phosphate <=> NAD + Phosphate + L-Glutamate5-semialdehyde (rxn09412)
- L-Glutamyl 5-phosphate => Phosphate + H+ + 5-Oxoproline (rxn41871)